Organism: Oryza sativa

Steps in order:

Step 1: isochorismate synthase, plastid
Equation: CRSM → isochorismate
Location: plastid stroma
Catalyst: isochorismate synthase 1 (LOC_OS09G19734.1) (VDAC1), isochorismate synthase activity (EC 5.4.4.2)
Chorismate is converted into isochorismate by enzymatic activity of isochorismate synthase.
Where:
  CRSM = chorismic acid
  isochorismate = isochorismic acid
Next: step 2

Step 2: succinate-semialdehyde-thiamine PPi+isochorismate->2-succinyl-6-hydroxy-2,4-cyclohexadiene-1-carboxylate+thiamine diphosphate+pyruvate
Equation: succinate-semialdehyde-thiamine PPi + isochorismate → 2-succinyl-6-hydroxy-2,4-cyclohexadiene-1-carboxylate + ThDP + PYR
Location: plastid stroma
Where:
  2-succinyl-6-hydroxy-2,4-cyclohexadiene-1-carboxylate = (1R,6R)-2-succinyl-6-hydroxycyclohexa-2,4-diene-1-carboxylic acid
  ThDP = thiamine(1+) diphosphate(3-)
  PYR = pyruvate
Next: step 3

Step 3: 2-succinyl-6-hydroxy-2,4-cyclohexadiene-1-carboxylate->O-succinylbenzoate+H2O
Equation: 2-succinyl-6-hydroxy-2,4-cyclohexadiene-1-carboxylate → O-succinylbenzoate + H2O
Location: plastid stroma
Where:
  O-succinylbenzoate = 2-succinatobenzoate
Next: step 4

Step 4: ATP+O-succinylbenzoate+coenzyme A->4-(2'-carboxyphenyl)-4-oxobutyryl-CoA+AMP+diphosphate
Equation: O-succinylbenzoate [plastid stroma] + CoA-SH [plastid stroma] + ATP [plastid stroma] → 4-(2'-carboxyphenyl)-4-oxobutyryl-CoA [cytoplasm] + adenosine 5'-monophosphate [plastid stroma] + PPi [plastid stroma]
O-succinylbenzoate is converted into 4-(2'-carboxyphenyl)-4-oxobutyryl-CoA by enzymatic activity of an unknown gene product.
Where:
  CoA-SH = coenzyme A(4-)
Next: step 5

Step 5: 4-(2'-carboxyphenyl)-4-oxobutyryl-CoA->coenzyme A+1,4-dihydroxy-2-naphthoate
Equation: 4-(2'-carboxyphenyl)-4-oxobutyryl-CoA [cytoplasm] → CoA-SH [plastid stroma] + 1,4-dihydroxy-2-naphthoate [plastid stroma]
Catalyst: enoyl-CoA hydratase/isomerase family protein (LOC_OS01G47350.1) [plastid stroma]
4-(2'-carboxyphenyl)-4-oxobutyryl-CoA is converted into 1,4-dihydroxy-2-naphthoate by enzymatic activity of naphthoate synthase.
Where:
  1,4-dihydroxy-2-naphthoate = 1,4-dihydroxy-2-naphthoic acid
Next: step 6

Step 6: 1,4-dihydroxy-2-naphthoate+phytyl-PP->demethylphylloquinone+CO2+diphosphate
Equation: 1,4-dihydroxy-2-naphthoate [plastid stroma] + phytyl-PP [plastid stroma] → demethylphylloquinone [cytoplasm] + CO2 [plastid stroma] + PPi [plastid stroma]
Where:
  phytyl-PP = (E)-3,7,11,15-tetramethylhexadec-2-en-1-yl diphosphate
  demethylphylloquinone = 2-phytyl-1,4-naphthoquinone
Next: step 7

Step 7: demethylphylloquinone+S-adenosyl-L-methionine->phylloquinone+S-adenosyl-L-homocysteine
Equation: demethylphylloquinone [cytoplasm] + AdoMet [plastid stroma] → phylloquinone [cytoplasm] + AdoHcy [plastid stroma]
Where:
  AdoMet = S-adenosyl-L-methionine zwitterion
  AdoHcy = S-adenosyl-L-homocysteine zwitterion

Genes (2): LOC_OS01G47350, VDAC1

Name of the pathway: Phylloquinone biosynthesis
Plant Reactome R-OSA-1119498; GO: phylloquinone biosynthetic process (GO:0042372)

Parent pathway: Cofactor biosyntheses

phylloquinone biosynthesis
Developed by Gramene.org